One subsystem of Human-GEM, a genome-scale metabolic model of Homo sapiens: 35 reactions and 59 genes.

1. linoleate:oxygen 9-oxidoreductase
   linoleate + O2 => 9(S)-HPODE  (cytosol)

2. prostaglandin-endoperoxide synthase (9(S)-HPODE), EC 1.14.99.1
   9(S)-HPODE + H+ + NADPH <=> 9-hydroxyoctadecadienoate + H2O + NADP+  (cytosol)
   Genes: PTGS2 or PTGS1

3. linoleate:oxygen 11S-oxidoreductase, EC 1.13.11.45
   linoleate + O2 => 11-HpODE  (cytosol)
   Evidence: PMID 11686005

4. Linoleate:oxygen 13-oxidoreductase, EC 1.13.11.12, 1.13.11.33
   linoleate + O2 => 13(S)-HPODE  (cytosol)
   Genes: ALOX15 or ALOX15B

5. glutathione peroxidase (13(S)-HPODE), EC 1.11.1.9
   13(S)-HPODE + H+ + NADPH => 13(S)-HODE + H2O + NADP+  (cytosol)
   Genes: GPX7 or PRDX6 or GPX8 or GPX4 or GPX2 or GPX6 or GPX3 or GPX5 or GPX1

6. 13(S)-HPODE hydrolysis
   13(S)-HPODE + H2O <=> 4-hydroperoxy-2-nonenal + nonanoic acid  (cytosol)
   Evidence: PMID 11408659, 11686005

7. 4-hydroperoxy-2-nonenal to 4-oxo-2-nonenal conversion
   4-hydroperoxy-2-nonenal <=> 4-oxo-2-nonenal + H2O  (cytosol)
   Evidence: PMID 11408659, 11686005

8. 1-hydroperoxy-8-carboxyoctyl-3,4-epoxynon-(2E)-enyl-ether to 4-oxo-2-nonenal conversion
   1-hydroperoxy-8-carboxyoctyl-3,4-epoxynon-(2E)-enyl-ether <=> 4-oxo-2-nonenal + azelaic acid + 3 H+  (cytosol)
   Evidence: PMID 11686005, 11408659

9. 1-hydroperoxy-8-carboxyoctyl-3,4-epoxynon-(2E)-enyl-ether to 3,4-epoxynonanal conversion
   1-hydroperoxy-8-carboxyoctyl-3,4-epoxynon-(2E)-enyl-ether <=> 3,4-epoxynonanal + azelaic acid + H+  (cytosol)
   Evidence: PMID 11686005, 11408659

10. 3,4-epoxynonanal to 4-hydroxy-2-nonenal conversion
   3,4-epoxynonanal <=> 4-hydroxy-2-nonenal  (cytosol)
   Evidence: PMID 11686005, 11408659

11. 13(S)-HPODE to 13-oxy-radical-octadecadienoate conversion
   13(S)-HPODE + ferricytochrome C + H+ <=> 13-oxy-radical-octadecadienoate + ferrocytochrome C + H2O  (cytosol)

12. 13-oxo-(9Z,11E)-tridecadienoate to 13-oxy-radical-octadecadienoate conversion
   13-oxo-(9Z,11E)-tridecadienoate + pentyl radical <=> 13-oxy-radical-octadecadienoate  (cytosol)
   Evidence: PMID 11742529

13. 12,13-epoxylinoleic acid-radical to 13-oxy-radical-octadecadienoate conversion
   12,13-epoxylinoleic acid-radical <=> 13-oxy-radical-octadecadienoate  (cytosol)
   Evidence: PMID 11742529

14. 12,13-epoxy-9-alkoxy-(10E)-octadecenoate to 12,13-epoxy-9-hydroperoxy-(10E)-octadecenoate conversion
   12,13-epoxy-9-alkoxy-(10E)-octadecenoate + ferricytochrome C + H2O <=> 12,13-epoxy-9-hydroperoxy-(10E)-octadecenoate + ferrocytochrome C + H+  (cytosol)

15. 12,13-epoxylinoleic acid-radical to 12,13-epoxy-9-hydroperoxy-(10E)-octadecenoate conversion
   12,13-epoxylinoleic acid-radical + ascorbate + O2 => 12,13-epoxy-9-hydroperoxy-(10E)-octadecenoate + monodehydroascorbate  (cytosol)
   Evidence: PMID 11742529

16. unspecific monooxygenase (linoleate to 9(10)-EpOME), EC 1.14.14.1
   H+ + linoleate + NADPH + O2 => 9(10)-EpOME + H2O + NADP+  (cytosol)
   Genes: CYP3A43 or CYP2D6 or CYP3A5 or CYP2E1 or CYP2J2 or CYP1B1 or CYP2C9 or CYP2C8 or CYP1A1 or CYP1A2 or CYP4B1 or CYP2U1 or CYP3A4 or CYP2C19 or CYP2S1 or CYP4F11 or CYP4Z1 or CYP4F12 or CYP4F8 or CYP2B6 or CYP2F1 or CYP2A13 or CYP2A7 or CYP2A6

17. 9(10)-EpOME hydrolase, EC 3.3.2.9, 3.3.2.10
   9(10)-EpOME + H2O <=> 9,10-hydroxyoctadec-12(Z)-enoate  (cytosol)
   Genes: EPHX2 or EPHX1
   Evidence: PMID 10933884

18. glucuronosyltransferase (9,10-hydroxyoctadec-12(Z)-enoate to 9-hydroxy-10-O-D-glucuronoside-(12Z)-octadecenoate), EC 2.4.1.17
   9,10-hydroxyoctadec-12(Z)-enoate + UDP-glucuronate <=> 9-hydroxy-10-O-D-glucuronoside-(12Z)-octadecenoate + H+ + UDP  (cytosol)
   Genes: UGT2B10 or UGT2A3 or UGT2B28 or UGT3A1 or UGT2B4 or UGT1A6 or UGT3A2 or UGT2B7 or UGT2A1 or UGT2B15 or UGT2B17 or UGT2B11 or UGT1A5 or UGT1A9 or UGT1A1 or UGT1A8 or UGT1A10 or UGT1A3 or UGT1A7 or UGT1A4
   Evidence: PMID 10933884

19. glucuronosyltransferase (10-hydroxy-octadec-(12Z)-enoate-9-beta-D-glucuronide), EC 2.4.1.17
   10-hydroxy-octadec-(12Z)-enoate-9-beta-D-glucuronide + H+ + UDP <=> 9,10-hydroxyoctadec-12(Z)-enoate + UDP-glucuronate  (cytosol)
   Genes: UGT2B10 or UGT2A3 or UGT2B28 or UGT3A1 or UGT2B4 or UGT1A6 or UGT3A2 or UGT2B7 or UGT2A1 or UGT2B15 or UGT2B17 or UGT2B11 or UGT1A5 or UGT1A9 or UGT1A1 or UGT1A8 or UGT1A10 or UGT1A3 or UGT1A7 or UGT1A4
   Evidence: PMID 10933884

20. glucuronosyltransferase (12,13-hydroxyoctadec-9(z)-enoate to 12-hydroxy-13-O-D-glucuronoside-octadec-(9Z)-enoate), EC 2.4.1.17
   12,13-hydroxyoctadec-9(z)-enoate + UDP-glucuronate <=> 12-hydroxy-13-O-D-glucuronoside-octadec-(9Z)-enoate + H+ + UDP  (cytosol)
   Genes: UGT2B10 or UGT2A3 or UGT2B28 or UGT3A1 or UGT2B4 or UGT1A6 or UGT3A2 or UGT2B7 or UGT2A1 or UGT2B15 or UGT2B17 or UGT2B11 or UGT1A5 or UGT1A9 or UGT1A1 or UGT1A8 or UGT1A10 or UGT1A3 or UGT1A7 or UGT1A4
   Evidence: PMID 10933884

21. glucuronosyltransferase (12,13-hydroxyoctadec-9(z)-enoate to 12-O-D-glucuronoside-13-hydroxyoctadec-(9Z)-enoate), EC 2.4.1.17
   12,13-hydroxyoctadec-9(z)-enoate + UDP-glucuronate <=> 12-O-D-glucuronoside-13-hydroxyoctadec-(9Z)-enoate + H+ + UDP  (cytosol)
   Genes: UGT2B10 or UGT2A3 or UGT2B28 or UGT3A1 or UGT2B4 or UGT1A6 or UGT3A2 or UGT2B7 or UGT2A1 or UGT2B15 or UGT2B17 or UGT2B11 or UGT1A5 or UGT1A9 or UGT1A1 or UGT1A8 or UGT1A10 or UGT1A3 or UGT1A7 or UGT1A4
   Evidence: PMID 10933884

22. unspecific monooxygenase (linoleate to 9(10)-EpOME), EC 1.14.14.1
   H+ + linoleate + NADPH + O2 => 9(10)-EpOME + H2O + NADP+  (endoplasmic reticulum)
   Genes: CYP3A43 or CYP2D6 or CYP3A5 or CYP2E1 or CYP2J2 or CYP1B1 or CYP2C9 or CYP2C8 or CYP1A1 or CYP1A2 or CYP4B1 or CYP2U1 or CYP3A4 or CYP2C19 or CYP2S1 or CYP4F11 or CYP4Z1 or CYP4F12 or CYP4F8 or CYP2B6 or CYP2F1 or CYP2A13 or CYP2A7 or CYP2A6

23. 9(10)-EpOME hydrolase, EC 3.3.2.9, 3.3.2.10
   9(10)-EpOME + H2O <=> 9,10-hydroxyoctadec-12(Z)-enoate  (endoplasmic reticulum)
   Genes: EPHX2 or EPHX1
   Evidence: PMID 10933884

24. glucuronosyltransferase (9,10-hydroxyoctadec-12(Z)-enoate to 9-hydroxy-10-O-D-glucuronoside-(12Z)-octadecenoate), EC 2.4.1.17
   9,10-hydroxyoctadec-12(Z)-enoate + UDP-glucuronate => 9-hydroxy-10-O-D-glucuronoside-(12Z)-octadecenoate + H+ + UDP  (endoplasmic reticulum)
   Genes: UGT2B10 or UGT2A3 or UGT2B28 or UGT3A1 or UGT2B4 or UGT1A6 or UGT3A2 or UGT2B7 or UGT2A1 or UGT2B15 or UGT2B17 or UGT2B11 or UGT1A5 or UGT1A9 or UGT1A1 or UGT1A8 or UGT1A10 or UGT1A3 or UGT1A7 or UGT1A4
   Evidence: PMID 10933884

25. glucuronosyltransferase (9,10-hydroxyoctadec-12(Z)-enoate to 10-hydroxy-octadec-(12Z)-enoate-9-beta-D-glucuronide), EC 2.4.1.17
   9,10-hydroxyoctadec-12(Z)-enoate + UDP-glucuronate => 10-hydroxy-octadec-(12Z)-enoate-9-beta-D-glucuronide + H+ + UDP  (endoplasmic reticulum)
   Genes: UGT2B10 or UGT2A3 or UGT2B28 or UGT3A1 or UGT2B4 or UGT1A6 or UGT3A2 or UGT2B7 or UGT2A1 or UGT2B15 or UGT2B17 or UGT2B11 or UGT1A5 or UGT1A9 or UGT1A1 or UGT1A8 or UGT1A10 or UGT1A3 or UGT1A7 or UGT1A4
   Evidence: PMID 10933884

26. unspecific monooxygenase (linoleate to 12(13)-EpOME), EC 1.14.14.1
   H+ + linoleate + NADPH + O2 => 12(13)-EpOME + H2O + NADP+  (cytosol)
   Genes: CYP3A43 or CYP2D6 or CYP3A5 or CYP2E1 or CYP2J2 or CYP1B1 or CYP2C9 or CYP2C8 or CYP1A1 or CYP1A2 or CYP4B1 or CYP2U1 or CYP3A4 or CYP2C19 or CYP2S1 or CYP4F11 or CYP4Z1 or CYP4F12 or CYP4F8 or CYP2B6 or CYP2F1 or CYP2A13 or CYP2A7 or CYP2A6

27. microsomal epoxide hydrolase (12(13)-EpOME), EC 3.3.2.9, 3.3.2.10
   12(13)-EpOME + H2O <=> 12,13-hydroxyoctadec-9(z)-enoate  (cytosol)
   Genes: EPHX2 or EPHX1
   Evidence: PMID 10933884

28. unspecific monooxygenase (linoleate to 12(13)-EpOME), EC 1.14.14.1
   H+ + linoleate + NADPH + O2 => 12(13)-EpOME + H2O + NADP+  (endoplasmic reticulum)
   Genes: CYP3A43 or CYP2D6 or CYP3A5 or CYP2E1 or CYP2J2 or CYP1B1 or CYP2C9 or CYP2C8 or CYP1A1 or CYP1A2 or CYP4B1 or CYP2U1 or CYP3A4 or CYP2C19 or CYP2S1 or CYP4F11 or CYP4Z1 or CYP4F12 or CYP4F8 or CYP2B6 or CYP2F1 or CYP2A13 or CYP2A7 or CYP2A6

29. microsomal epoxide hydrolase (12(13)-EpOME), EC 3.3.2.9, 3.3.2.10
   12(13)-EpOME + H2O <=> 12,13-hydroxyoctadec-9(z)-enoate  (endoplasmic reticulum)
   Genes: EPHX2 or EPHX1
   Evidence: PMID 10933884

30. glucuronosyltransferase (12,13-hydroxyoctadec-9(z)-enoate to 12-hydroxy-13-O-D-glucuronoside-octadec-(9Z)-enoate), EC 2.4.1.17
   12,13-hydroxyoctadec-9(z)-enoate + UDP-glucuronate => 12-hydroxy-13-O-D-glucuronoside-octadec-(9Z)-enoate + H+ + UDP  (endoplasmic reticulum)
   Genes: UGT2B10 or UGT2A3 or UGT2B28 or UGT3A1 or UGT2B4 or UGT1A6 or UGT3A2 or UGT2B7 or UGT2A1 or UGT2B15 or UGT2B17 or UGT2B11 or UGT1A5 or UGT1A9 or UGT1A1 or UGT1A8 or UGT1A10 or UGT1A3 or UGT1A7 or UGT1A4
   Evidence: PMID 10933884

31. glucuronosyltransferase (12,13-hydroxyoctadec-9(z)-enoate to 12-O-D-glucuronoside-13-hydroxyoctadec-(9Z)-enoate), EC 2.4.1.17
   12,13-hydroxyoctadec-9(z)-enoate + UDP-glucuronate => 12-O-D-glucuronoside-13-hydroxyoctadec-(9Z)-enoate + H+ + UDP  (endoplasmic reticulum)
   Genes: UGT2B10 or UGT2A3 or UGT2B28 or UGT3A1 or UGT2B4 or UGT1A6 or UGT3A2 or UGT2B7 or UGT2A1 or UGT2B15 or UGT2B17 or UGT2B11 or UGT1A5 or UGT1A9 or UGT1A1 or UGT1A8 or UGT1A10 or UGT1A3 or UGT1A7 or UGT1A4
   Evidence: PMID 10933884

32. 12,13-epoxy-9-alkoxy-(10E)-octadecenoate to octanoate radical conversion
   12,13-epoxy-9-alkoxy-(10E)-octadecenoate + H+ <=> octanoate radical + trans-4,5-epoxy-(2E)-decenal  (cytosol)
   Evidence: PMID 11742529

33. 12,13-epoxy-9-alkoxy-(10E)-octadecenoate hydrolysis
   12,13-epoxy-9-alkoxy-(10E)-octadecenoate + H2O => 9,10-12,13-diepoxy-octadecanoate + hydroxide  (cytosol)
   Evidence: PMID 11686005, 11408659

34. 9,10-12,13-diepoxy-octadecanoate to 1-hydroperoxy-8-carboxyoctyl-3,4-epoxynon-(2E)-enyl-ether conversion
   9,10-12,13-diepoxy-octadecanoate + O2 => 1-hydroperoxy-8-carboxyoctyl-3,4-epoxynon-(2E)-enyl-ether  (cytosol)
   Evidence: PMID 11686005, 11408659

35. enoyl-CoA hydratase (9,10-12,13-diepoxy-octadecanoate), EC 4.2.1.17
   9,10-12,13-diepoxy-octadecanoate => 12,13-epoxy-9-alkoxy-(10E)-octadecenoate + H+  (cytosol)
   Evidence: PMID 11408659, 11686005

Genes: PTGS2, PTGS1, ALOX15, ALOX15B, GPX7, PRDX6, GPX8, GPX4, GPX2, GPX6, GPX3, GPX5, GPX1, CYP3A43, CYP2D6, CYP3A5, CYP2E1, CYP2J2, CYP1B1, CYP2C9, CYP2C8, CYP1A1, CYP1A2, CYP4B1, CYP2U1, CYP3A4, CYP2C19, CYP2S1, CYP4F11, CYP4Z1, CYP4F12, CYP4F8, CYP2B6, CYP2F1, CYP2A13, CYP2A7, CYP2A6, EPHX2, EPHX1, UGT2B10, UGT2A3, UGT2B28, UGT3A1, UGT2B4, UGT1A6, UGT3A2, UGT2B7, UGT2A1, UGT2B15, UGT2B17, UGT2B11, UGT1A5, UGT1A9, UGT1A1, UGT1A8, UGT1A10, UGT1A3, UGT1A7, UGT1A4

Subsystem: Linoleate metabolism